One subsystem of iYS854, a genome-scale metabolic model of Staphylococcus aureus subsp. aureus USA300_TCH1516: 83 reactions and 87 genes.

1. N-acetylmuramoyl-L-alanine amidase, EC 3.5.1.28
   N-Acetyl-D-muramoyl-L-alanine + H2O -> N-Acetyl-D-muramoate + L-Alanine  (cytosol)
   Genes: USA300HOU_RS14370 or USA300HOU_RS08685 or USA300HOU_RS12485

2. UDP-N-acetylmuramoyl-L-alanine synthetase, EC 6.3.2.8
   L-Alanine + ATP + UDP-N-acetylmuramate -> ADP + H+ + Phosphate + UDP-N-acetylmuramoyl-L-alanine  (cytosol)
   Genes: USA300HOU_RS09245

3. UDP-N-acetylmuramoyl-L-alanyl-D-glutamate synthetase, EC 6.3.2.9
   ATP + D-Glutamate + UDP-N-acetylmuramoyl-L-alanine -> ADP + H+ + Phosphate + UDP-N-acetylmuramoyl-L-alanyl-D-glutamate  (cytosol)
   Genes: USA300HOU_RS05945

4. UDP-N-acetylmuramoyl-L-alanyl-D-glutamate--lysine ligase
   ATP + L-Lysine + UDP-N-acetylmuramoyl-L-alanyl-D-glutamate -> ADP + H+ + Phosphate + UDP-N-acetyl-alpha-D-muramoyl-L-alanyl-gamma-D-glutamyl-L-lysine  (cytosol)
   Genes: USA300HOU_RS05045

5. UDP-N-acetylmuramoyl-tripeptide--D-alanyl-D-alanine ligase
   D-Alanyl-D-alanine + ATP + UDP-N-acetyl-alpha-D-muramoyl-L-alanyl-gamma-D-glutamyl-L-lysine -> ADP + H+ + Phosphate + UDP-N-acetyl-alpha-D-muramoyl-L-alanyl-gamma-D-glutamyl-L-lysyl-D-alanyl-D-alanine  (cytosol)
   Genes: USA300HOU_RS11240 or USA300HOU_RS10270

6. Phospho-N-acetylmuramoyl-pentapeptide-transferase
   UDP-N-acetyl-alpha-D-muramoyl-L-alanyl-gamma-D-glutamyl-L-lysyl-D-alanyl-D-alanine + Undecaprenyl phosphate <-> UMP + Undecaprenyl-diphospho-N-acetylmuramoyl-L-alanyl-gamma-D-glutamyl-L-lysyl- D-alanyl-D-alanine  (cytosol)
   Genes: USA300HOU_RS05940

7. UDP-N-acetylglucosamine--N-acetylmuramyl-(pentapeptide) pyrophosphoryl-undecaprenol N-acetylglucosamine transferase
   UDP-N-acetyl-D-glucosamine + Undecaprenyl-diphospho-N-acetylmuramoyl-L-alanyl-gamma-D-glutamyl-L-lysyl- D-alanyl-D-alanine -> H+ + Ditrans,octacis-undecaprenyldiphospho-N-acetyl-(N-acetyl-beta-D-glucosaminyl)muramoyl-L-alanyl-gamma-D-glutamyl-L-lysyl-D-alanyl-D-alanine + UDP  (cytosol)
   Genes: USA300HOU_RS07245

8. N-acetylmuramoyl-L-alanyl-D-glutamyl-L-lysyl-D-alanyl-D-alanine-diphosphoundecaprenyl-N-acetylglucosamine:glycine transferase
   Glycine + 2 H+ + Ditrans,octacis-undecaprenyldiphospho-N-acetyl-(N-acetyl-beta-D-glucosaminyl)muramoyl-L-alanyl-gamma-D-glutamyl-L-lysyl-D-alanyl-D-alanine -> H2O + Ditrans,octacis-undecaprenyldiphospho-N-acetyl-(N-acetylglucosaminyl)muramoyl-L-alanyl-gamma-D-isoglutaminyl-L-lysyl-(N6-glycyl)-D-alanyl-D-alanine  (cytosol)
   Genes: USA300HOU_RS06995

9. N-acetylmuramoyl-L-alanyl-D-glutamyl-L-lysyl-(glycine)-D-alanyl-D-alanine-diphosphoundecaprenyl-N-acetylglucosamine:glycine transferase
   2 Glycine + Ditrans,octacis-undecaprenyldiphospho-N-acetyl-(N-acetylglucosaminyl)muramoyl-L-alanyl-gamma-D-isoglutaminyl-L-lysyl-(N6-glycyl)-D-alanyl-D-alanine -> 2 H2O + Ditrans,octacis-undecaprenyldiphospho-N-acetyl-(N-acetylglucosaminyl)muramoyl-L-alanyl-gamma-D-isoglutaminyl-L-lysyl-(glycyl)3-D-alanyl-D-alanine  (cytosol)
   Genes: USA300HOU_RS07000

10. N-acetylmuramoyl-L-alanyl-D-glutamyl-L-lysyl-(glycine)3-D-alanyl-D-alanine-diphosphoundecaprenyl-N-acetylglucosamine:glycine transferase
   2 Glycine + Ditrans,octacis-undecaprenyldiphospho-N-acetyl-(N-acetylglucosaminyl)muramoyl-L-alanyl-gamma-D-isoglutaminyl-L-lysyl-(glycyl)3-D-alanyl-D-alanine -> 2 H2O + Peptidoglycan monomer: ditrans,octacis-undecaprenyldiphospho-N-acetyl-(N-acetylglucosaminyl)muramoyl-L-alanyl-gamma-D-isoglutaminyl-L-lysyl-(glycyl)5-D-alanyl-D-alanine  (cytosol)
   Genes: USA300HOU_RS12240

11. Peptidoglycan Lipid II gly(5) Flippase
   Peptidoglycan monomer: ditrans,octacis-undecaprenyldiphospho-N-acetyl-(N-acetylglucosaminyl)muramoyl-L-alanyl-gamma-D-isoglutaminyl-L-lysyl-(glycyl)5-D-alanyl-D-alanine [cytosol] -> Peptidoglycan monomer: ditrans,octacis-undecaprenyldiphospho-N-acetyl-(N-acetylglucosaminyl)muramoyl-L-alanyl-gamma-D-isoglutaminyl-L-lysyl-(glycyl)5-D-alanyl-D-alanine [wildtype staph aureus]
   Genes: USA300HOU_RS09315

12. N-acetylmuramoyl-L-alanine amidase
   H2O [cytosol] + Peptidoglycan monomer: ditrans,octacis-undecaprenyldiphospho-N-acetyl-(N-acetylglucosaminyl)muramoyl-L-alanyl-gamma-D-isoglutaminyl-L-lysyl-(glycyl)5-D-alanyl-D-alanine [wildtype staph aureus] -> L-Ala-gamma-D-Glu-L-lys-D-Ala (Extracellular) [extracellular space] + N-Acetyl-D-glucosamine(anhydrous)N-Acetylmuramic acid [wildtype staph aureus]
   Genes: USA300HOU_RS02340 or USA300HOU_RS14370 or USA300HOU_RS05240

13. Lytic transglycosylase
   N-Acetyl-D-glucosamine(anhydrous)N-Acetylmuramic acid [wildtype staph aureus] + H2O [cytosol] -> N-Acetyl-D-glucosamine [wildtype staph aureus] + 1,6-anhydrous-N-Acetylmuramate [wildtype staph aureus]
   Genes: USA300HOU_RS13940 or USA300HOU_RS11320

14. 1,6-anhydro-N-acetyl-beta-muramate 6-phosphotransferase
   1,6-anhydrous-N-Acetylmuramate [wildtype staph aureus] + ATP [cytosol] + H2O [cytosol] -> N-acetylmuramate 6-phosphate [cytosol] + ADP [cytosol] + H+ [cytosol]
   Genes: USA300HOU_RS01015

15. N-acetylmuramate 6-phosphate hydrolase, EC 4.2.1.126
   N-acetylmuramate 6-phosphate + H2O -> N-Acetyl-D-glucosamine 6-phosphate + D-Lactate  (cytosol)
   Genes: USA300HOU_RS01010

16. N-acetylglucosamine-6-phosphate deacetylase, EC 3.5.1.25
   N-Acetyl-D-glucosamine 6-phosphate + H2O <-> Acetate + D-Glucosamine 6-phosphate  (cytosol)
   Genes: USA300HOU_RS03790

17. Phosphoglucosamine mutase, EC 5.4.2.10
   D-Glucosamine 1-phosphate <-> D-Glucosamine 6-phosphate  (cytosol)
   Genes: USA300HOU_RS11655

18. Monofunctional peptidoglycan glycosyltransferase
   2 Peptidoglycan monomer: ditrans,octacis-undecaprenyldiphospho-N-acetyl-(N-acetylglucosaminyl)muramoyl-L-alanyl-gamma-D-isoglutaminyl-L-lysyl-(glycyl)5-D-alanyl-D-alanine [wildtype staph aureus] -> H+ [cytosol] + Peptide C2H4NO2RC2H2NOR [wildtype staph aureus] + Undecaprenyl diphosphate [wildtype staph aureus]
   Genes: USA300HOU_RS10170 or USA300HOU_RS07420

19. Glycyl-glycine endopeptidase LytM
   Peptide C2H4NO2RC2H2NOR [wildtype staph aureus] -> 5 Glycine [cytosol] + Peptidoglycan monomer: ditrans,octacis-undecaprenyldiphospho-N-acetyl-(N-acetylglucosaminyl)muramoyl-L-alanyl-gamma-D-isoglutaminyl-L-lysyl-(glycyl)5-D-alanyl-D-alanine [wildtype staph aureus]
   Genes: USA300HOU_RS01445

20. Peptidoglycan O-acetyltransferase
   Acetyl-CoA [wildtype staph aureus] + Peptidoglycan monomer: ditrans,octacis-undecaprenyldiphospho-N-acetyl-(N-acetylglucosaminyl)muramoyl-L-alanyl-gamma-D-isoglutaminyl-L-lysyl-(glycyl)5-D-alanyl-D-alanine [wildtype staph aureus] -> CoA [wildtype staph aureus] + H+ [cytosol] + Acetylated peptidoglycan monomer [wildtype staph aureus]
   Genes: USA300HOU_RS13930

21. Peptidoglycan dimer transpeptidation (long strand)
   78 H2O [cytosol] + 26 Peptide C2H4NO2RC2H2NOR [wildtype staph aureus] -> Acetylglucosamine--N-acetylmuramoyl-(tetrapeptide) diphospho-undecaprenol dimer with L-(gly)5-D cross-link strand length 26 [wildtype staph aureus] + 94 D-Alanine [cytosol] + 26 H+ [cytosol] + 25 Undecaprenyl diphosphate [wildtype staph aureus]
   Genes: (USA300HOU_RS05935 and USA300HOU_RS07420 and USA300HOU_RS03475) or (USA300HOU_RS05935 and USA300HOU_RS00160 and USA300HOU_RS03475) or (USA300HOU_RS05935 and USA300HOU_RS07420 and USA300HOU_RS10170 and USA300HOU_RS03475) or (USA300HOU_RS05935 and USA300HOU_RS00160 and USA300HOU_RS10170 and USA300HOU_RS03475)

22. D-alanine-D-alanine ligase (reversible), EC 6.3.2.4
   2 D-Alanine + ATP -> ADP + D-Alanyl-D-alanine + H+ + Phosphate  (cytosol)
   Genes: USA300HOU_RS11245

23. D-alanine--[D-alanyl carrier protein] ligase
   Acyl carrier protein + D-Alanine + ATP -> D-alanyl-[D-alanyl carrier protein] + AMP + Diphosphate  (cytosol)
   Genes: USA300HOU_RS04630 and USA300HOU_RS04620

24. D-alanine carrier protein:PG D-alanyltransferase
   D-alanyl-[D-alanyl carrier protein] + L-1-phosphatidyl-sn-glycerol (MRSA) -> Acyl carrier protein + 2-O-D-alanyl-1-O-phosphatidylglycerol  (cytosol)
   Genes: USA300HOU_RS04635

25. Teichoic acid D-alanyltransferase
   (Rbo-P)40-[2-(alphaGlcNac)-Rbo-P]-Gro-P-Gro-P-ManNAc-GlcNAc-PP-undecaprenol [cytosol] + 20 2-O-D-alanyl-1-O-phosphatidylglycerol [cytosol] -> WTA40r_ala [wildtype staph aureus] + 20 L-1-phosphatidyl-sn-glycerol (MRSA) [cytosol]
   Genes: USA300HOU_RS04635 and USA300HOU_RS04625

26. Polyisoprenyl-teichoic acid--peptidoglycan teichoic acid transferase
   Acetylglucosamine--N-acetylmuramoyl-(tetrapeptide) diphospho-undecaprenol dimer with L-(gly)5-D cross-link strand length 6 [wildtype staph aureus] + WTA40r_ala [wildtype staph aureus] + (Rbo-P)40-[2-(alphaGlcNac)-Rbo-P]-Gro-P-Gro-P-ManNAc-GlcNAc-PP-undecaprenol [cytosol] + [2-(betaGlcNac)-Rbo-P]n-[2-(alphaGlcNac)-Rbo-P]-Gro-P-Gro-P-ManNAc-GlcNAc-PP-undecaprenol [cytosol] -> Peptidoglycan bound wall teichoic acid [wildtype staph aureus] + Undecaprenyl phosphate [cytosol]
   Genes: (USA300HOU_RS10150 or USA300HOU_RS03455) and (USA300HOU_RS10155 or USA300HOU_RS03450) and (USA300HOU_RS06935 or USA300HOU_RS12505 or USA300HOU_RS05255)

27. UDP-N-acetylglucosamine:undecaprenylphosphate N-acetylglucosamine -1-phosphate transferase
   UDP-N-acetyl-D-glucosamine + Undecaprenyl phosphate -> UMP + Undecaprenyl diphospho N-acetyl-glucosamine  (cytosol)
   Genes: USA300HOU_RS04040

28. UDP-N-acetyl-D-mannosamine N-acetyl-beta-D-
   UDP-N-acetyl-D-mannosamine + Undecaprenyl diphospho N-acetyl-glucosamine <-> N-Acetyl-beta-D-mannosaminyl-1 4-N-acetyl-D- glucosaminyldiphosphoundecaprenol + UDP  (cytosol)
   Genes: USA300HOU_RS03445

29. Teichoic acid glycerol-phosphate transferase
   CDPglycerol + N-Acetyl-beta-D-mannosaminyl-1 4-N-acetyl-D- glucosaminyldiphosphoundecaprenol -> CMP + H+ + Gro-P-ManNAc-GlcNAc-PP-undecaprenol  (cytosol)
   Genes: USA300HOU_RS03460

30. Teichoic acid glycerol-phosphate transferase 2
   CDPglycerol + Gro-P-ManNAc-GlcNAc-PP-undecaprenol -> CMP + H+ + Gro-P-Gro-P-ManNAc-GlcNAc-PP-undecaprenol  (cytosol)
   Genes: USA300HOU_RS01320

31. Teichoic acid ribitol-phosphate primase/polymerase
   40 CDP-ribitol + Gro-P-Gro-P-ManNAc-GlcNAc-PP-undecaprenol -> (Rbo-P)40-[2-(alphaGlcNac)-Rbo-P]-Gro-P-Gro-P-ManNAc-GlcNAc-PP-undecaprenol + 40 CMP + 40 H+  (cytosol)
   Genes: USA300HOU_RS01335

32. Poly(ribitol phosphate) teichoic acid alpha-O-GlcNAc transferase
   (Rbo-P)40-[2-(alphaGlcNac)-Rbo-P]-Gro-P-Gro-P-ManNAc-GlcNAc-PP-undecaprenol + 20 UDP-N-acetyl-D-glucosamine -> [2-(betaGlcNac)-Rbo-P]n-[2-(alphaGlcNac)-Rbo-P]-Gro-P-Gro-P-ManNAc-GlcNAc-PP-undecaprenol + H+ + 20 UDP  (cytosol)
   Genes: (USA300HOU_RS05150 or USA300HOU_RS02960 or USA300HOU_RS02965) and USA300HOU_RS01340

33. Teichoic acid ABC transporter
   [2-(betaGlcNac)-Rbo-P]n-[2-(alphaGlcNac)-Rbo-P]-Gro-P-Gro-P-ManNAc-GlcNAc-PP-undecaprenol [cytosol] -> [2-(betaGlcNac)-Rbo-P]n-[2-(alphaGlcNac)-Rbo-P]-Gro-P-Gro-P-ManNAc-GlcNAc-PP-undecaprenol [wildtype staph aureus]
   Genes: USA300HOU_RS03455 and USA300HOU_RS03450

34. WTAPGT3
   0.42 Acetylglucosamine--N-acetylmuramoyl-(tetrapeptide) diphospho-undecaprenol dimer with L-(gly)5-D cross-link strand length 6 + 0.33 [2-(betaGlcNac)-Rbo-P]n-[2-(alphaGlcNac)-Rbo-P]-Gro-P-Gro-P-ManNAc-GlcNAc-PP-undecaprenol -> Peptidoglycan bound wall teichoic acid (N-acetyl-glucosamine charged)  (wildtype staph aureus)
   Genes: USA300HOU_RS06935 and USA300HOU_RS03450 and USA300HOU_RS03455

35. WTAPGT2
   0.42 Acetylglucosamine--N-acetylmuramoyl-(tetrapeptide) diphospho-undecaprenol dimer with L-(gly)5-D cross-link strand length 6 [wildtype staph aureus] + 0.33 (Rbo-P)40-[2-(alphaGlcNac)-Rbo-P]-Gro-P-Gro-P-ManNAc-GlcNAc-PP-undecaprenol [cytosol] -> Peptidoglycan bound wall teichoic acid [wildtype staph aureus]
   Genes: USA300HOU_RS06935 and USA300HOU_RS03450 and USA300HOU_RS03455

36. WTAPGT1
   0.42 Acetylglucosamine--N-acetylmuramoyl-(tetrapeptide) diphospho-undecaprenol dimer with L-(gly)5-D cross-link strand length 6 + 0.33 WTA40r_ala -> Peptidoglycan bound wall teichoic acid (alanine charged)  (wildtype staph aureus)
   Genes: USA300HOU_RS06935 and USA300HOU_RS03450 and USA300HOU_RS03455

37. Cardiolipin Synthase (Saureus)
   L-1-phosphatidyl-sn-glycerol (MRSA) <-> Cardiolipin (MRSA); bisphosphatidylglycerol + Glycerol  (cytosol)
   Genes: USA300HOU_RS06700 or USA300HOU_RS11270

38. Lipoteichoic acid synthase
   1,2-diacyl-3-O-(beta-D-glucopyranosyl-(1->6)-O-beta-D-glucopyranosyl)-sn-glycerol [wildtype staph aureus] + 20 L-1-phosphatidyl-sn-glycerol (MRSA) [cytosol] -> Lipoteichoic acid; 1,2-diacyl-3-O-[6-O-(sn-glycerol phospho)n-(sn-glycerol phospho)-(beta-D-glucopyranosyl-(1->6)-O-beta-D-glucopyranosyl)]-sn-glycerol [wildtype staph aureus] + 20 1,2-diacyl-sn-glycerol 3-phosphate (MRSA) [cytosol]
   Genes: USA300HOU_RS03880

39. Lipoteichoic acid formation
   Alanylated type 1 lipoteichoic acid; 1,2-diacyl-3-O-[6-O-(2-O-N-acetyl-alpha-D-glucosamine-sn-glycerol phospho)n-(2-O-D-alanyl-sn-glycerol phospho)m(sn-glycerol phospho)-(beta-D-glucopyranosyl-(1->6)-O-beta-D-glucopyranosyl)]-sn-glycerol type I LTA + Lipoteichoic acid; 1,2-diacyl-3-O-[6-O-(sn-glycerol phospho)n-(sn-glycerol phospho)-(beta-D-glucopyranosyl-(1->6)-O-beta-D-glucopyranosyl)]-sn-glycerol + 1,2-diacyl-3-O-[6-O-(2-O-N-acetyl-alpha-D-glucosamine-sn-glycerol phospho)n-(sn-glycerol phospho)-(beta-D-glucopyranosyl-(1->6)-O-beta-D-glucopyranosyl)]-sn-glycerol -> Lipoteichoic acid  (wildtype staph aureus)

40. Acetyl-glucosamine-LTA glycosyltransferase
   Lipoteichoic acid; 1,2-diacyl-3-O-[6-O-(sn-glycerol phospho)n-(sn-glycerol phospho)-(beta-D-glucopyranosyl-(1->6)-O-beta-D-glucopyranosyl)]-sn-glycerol [wildtype staph aureus] + UDP-N-acetyl-D-glucosamine [cytosol] -> 1,2-diacyl-3-O-[6-O-(2-O-N-acetyl-alpha-D-glucosamine-sn-glycerol phospho)n-(sn-glycerol phospho)-(beta-D-glucopyranosyl-(1->6)-O-beta-D-glucopyranosyl)]-sn-glycerol [wildtype staph aureus] + H+ [cytosol] + UDP [cytosol]

41. Teichoic acid D-alanyltransferase
   Lipoteichoic acid; 1,2-diacyl-3-O-[6-O-(sn-glycerol phospho)n-(sn-glycerol phospho)-(beta-D-glucopyranosyl-(1->6)-O-beta-D-glucopyranosyl)]-sn-glycerol [wildtype staph aureus] + 2-O-D-alanyl-1-O-phosphatidylglycerol [cytosol] -> Alanylated type 1 lipoteichoic acid; 1,2-diacyl-3-O-[6-O-(2-O-N-acetyl-alpha-D-glucosamine-sn-glycerol phospho)n-(2-O-D-alanyl-sn-glycerol phospho)m(sn-glycerol phospho)-(beta-D-glucopyranosyl-(1->6)-O-beta-D-glucopyranosyl)]-sn-glycerol type I LTA [wildtype staph aureus] + L-1-phosphatidyl-sn-glycerol (MRSA) [cytosol]
   Genes: USA300HOU_RS04625

42. Phosphatidylglycerol lysyltransferase
   L-Lysine + L-1-phosphatidyl-sn-glycerol (MRSA) -> 2-O-D-alanyl-1-O-phosphatidylglycerolysine  (cytosol)
   Genes: USA300HOU_RS06925

43. Diacylglycerol kinase
   ATP + 1,2-diacyl-sn-glycerol 3-phosphate (MRSA) -> ADP + H+ + Phosphatidic acid  (cytosol)
   Genes: USA300HOU_RS10305

44. Phosphatidate phosphatase
   H2O + Phosphatidic acid -> 1,2-diacyl-sn-glycerol 3-phosphate (MRSA) + Phosphate  (cytosol)

45. 1,2-diacylglycerol 3-D-glucosyltransferase
   1,2-diacyl-sn-glycerol 3-phosphate (MRSA) + 2 UDPglucose <-> 1,2-diacyl-3-O-(beta-D-glucopyranosyl-(1->6)-O-beta-D-glucopyranosyl)-sn-glycerol + 2 UDP  (cytosol)
   Genes: USA300HOU_RS05040

46. Diglucosyl-diacylglycerol permease
   1,2-diacyl-3-O-(beta-D-glucopyranosyl-(1->6)-O-beta-D-glucopyranosyl)-sn-glycerol [cytosol] -> 1,2-diacyl-3-O-(beta-D-glucopyranosyl-(1->6)-O-beta-D-glucopyranosyl)-sn-glycerol [wildtype staph aureus]
   Genes: USA300HOU_RS05035

47. Phosphatidate cytidylyltransferase
   CTP + H+ + Phosphatidic acid -> CDP-diacylglycerol + Phosphate  (cytosol)
   Genes: USA300HOU_RS06355

48. CDP-diacylglycerol--glycerol-3-phosphate 3-phosphatidyltransferase
   CDP-diacylglycerol + Glycerol 3-phosphate -> CMP + H+ + 1-(3-sn-phosphatidyl)-sn-glycerol 3-phosphate (MRSA)  (cytosol)
   Genes: USA300HOU_RS06465

49. Phosphatidylglycerophosphatase
   H2O + 1-(3-sn-phosphatidyl)-sn-glycerol 3-phosphate (MRSA) -> L-1-phosphatidyl-sn-glycerol (MRSA) + Phosphate  (cytosol)
   Genes: USA300HOU_RS07240

50. Undecaprenyl-diphosphatase (cell wall)
   H2O [cytosol] + Undecaprenyl diphosphate [wildtype staph aureus] -> H+ [cytosol] + Phosphate [cytosol] + Undecaprenyl phosphate [wildtype staph aureus]
   Genes: USA300HOU_RS03695

51. Undecaprenyl phosphate transport (cell wall to periplasm)
   Undecaprenyl phosphate [wildtype staph aureus] -> Undecaprenyl phosphate [cytosol]

52. Peptidoglycan dimer transpeptidation (long strand)
   78 H2O [cytosol] + 26 Peptide C2H4NO2RC2H2NOR [wildtype staph aureus] -> Acetylglucosamine--N-acetylmuramoyl-(tetrapeptide) diphospho-undecaprenol dimer with L-(gly)5-D cross-link strand length 26 [wildtype staph aureus] + 94 D-Alanine [cytosol] + 26 H+ [cytosol] + 25 Undecaprenyl diphosphate [wildtype staph aureus]
   Genes: (USA300HOU_RS05935 and USA300HOU_RS07420 and USA300HOU_RS00160 and USA300HOU_RS03475) or (USA300HOU_RS05935 and USA300HOU_RS07420 and USA300HOU_RS00160 and USA300HOU_RS10170 and USA300HOU_RS03475)

53. Peptidoglycan dimer transpeptidation (short strand)
   9 H2O [cytosol] + 6 Peptide C2H4NO2RC2H2NOR [wildtype staph aureus] -> Acetylglucosamine--N-acetylmuramoyl-(tetrapeptide) diphospho-undecaprenol dimer with L-(gly)5-D cross-link strand length 6 [wildtype staph aureus] + 12 D-Alanine [cytosol] + 6 H+ [cytosol] + 5 Undecaprenyl diphosphate [wildtype staph aureus]
   Genes: (USA300HOU_RS05935 and USA300HOU_RS07420) or (USA300HOU_RS05935 and USA300HOU_RS00160) or (USA300HOU_RS05935 and USA300HOU_RS07420 and USA300HOU_RS10170) or (USA300HOU_RS05935 and USA300HOU_RS00160 and USA300HOU_RS10170)

54. Peptidoglycan dimer transpeptidation (short strand)
   9 H2O [cytosol] + 6 Peptide C2H4NO2RC2H2NOR [wildtype staph aureus] -> Acetylglucosamine--N-acetylmuramoyl-(tetrapeptide) diphospho-undecaprenol dimer with L-(gly)5-D cross-link strand length 6 [wildtype staph aureus] + 12 D-Alanine [cytosol] + 6 H+ [cytosol] + 5 Undecaprenyl diphosphate [wildtype staph aureus]
   Genes: (USA300HOU_RS05935 and USA300HOU_RS07420 and USA300HOU_RS00160) or (USA300HOU_RS05935 and USA300HOU_RS07420 and USA300HOU_RS00160 and USA300HOU_RS10170)

55. Glycerol-3-phosphate cytidylyltransferase
   CTP + Glycerol 3-phosphate -> CDPglycerol + Diphosphate  (cytosol)
   Genes: USA300HOU_RS03470

56. Glutamate racemase, EC 5.1.1.3
   D-Glutamate <-> L-Glutamate  (cytosol)
   Genes: USA300HOU_RS05755

57. Glucosamine-1-phosphate N-acetyltransferase, EC 2.3.1.4, 2.3.1.157
   Acetyl-CoA + D-Glucosamine 1-phosphate -> N-Acetyl-D-glucosamine 1-phosphate + CoA + H+  (cytosol)
   Genes: USA300HOU_RS02555

58. UDP N acetylglucosamine diphosphorylase, EC 2.7.7.23
   N-Acetyl-D-glucosamine 1-phosphate + H+ + UTP <-> Diphosphate + UDP-N-acetyl-D-galactosamine  (cytosol)
   Genes: USA300HOU_RS02555

59. UDP-N-acetylglucosamine 4-epimerase, EC 5.1.3.7, 5.1.3.2
   UDP-N-acetyl-D-glucosamine <-> UDP-N-acetyl-D-galactosamine  (cytosol)
   Genes: USA300HOU_RS00675 or USA300HOU_RS00865

60. UDP-N-acetylglucosamine diphosphorylase
   N-Acetyl-D-glucosamine 1-phosphate + UTP -> Diphosphate + UDP-N-acetyl-D-glucosamine  (cytosol)
   Genes: USA300HOU_RS02555 or USA300HOU_RS11755

61. Poly-?-1,6-N-acetyl-D-glucosamine synthase
   Poly-?-1,6-N-acetyl-D-glucosamine + UDP <-> UDP-N-acetyl-D-glucosamine  (cytosol)
   Genes: USA300HOU_RS14480 and USA300HOU_RS14490 and USA300HOU_RS14485 and USA300HOU_RS14495

62. UDP-N-acetylglucosamine 2-epimerase, EC 5.1.3.14
   UDP-N-acetyl-D-glucosamine <-> UDP-N-acetyl-D-mannosamine  (cytosol)
   Genes: USA300HOU_RS11400 or USA300HOU_RS00875

63. UDP-N-acetyl-D-mannosamine oxidoreductase, EC 1.1.1.336
   H2O + 2 NAD+ + UDP-N-acetyl-D-mannosamine <-> 3 H+ + 2 NADH + UDP-N-acetyl-D-mannosaminouronate  (cytosol)
   Genes: USA300HOU_RS00870

64. UDP-N-acetylglucosamine 1-carboxyvinyltransferase
   Phosphoenolpyruvate + UDP-N-acetyl-D-glucosamine -> H+ + Phosphate + UDP-N-acetyl-3-O-(1-carboxyvinyl)-D-glucosamine  (cytosol)
   Genes: USA300HOU_RS11340 or USA300HOU_RS11465

65. UDP-N-acetylenolpyruvoylglucosamine reductase, EC 1.3.1.98
   H+ + NADPH + UDP-N-acetyl-3-O-(1-carboxyvinyl)-D-glucosamine -> NADP+ + UDP-N-acetylmuramate  (cytosol)
   Genes: USA300HOU_RS03995

66. UDP-N-acetylglucosamine-N-acetylmuramyl-(pentapeptide)pyrophosphoryl-undecaprenol N-acetylglucosamine transferase
   Undecaprenyl-diphospho-N-acetylmuramoyl-L-alanyl-gamma-D-glutamyl-L-lysyl-D-alanyl-D-alanine + UDP-N-acetyl-D-glucosamine <-> Undecaprenyl-diphospho-N-acetylmuramoyl-(N-acetylglucosamine)-L-alanyl-gamma-D-glutamyl-L-lysyl-D-alanyl-D-alanine + UDP  (cytosol)
   Genes: USA300HOU_RS07245

67. Myo-inositol 1-phosphatase
   H2O + 1D-myo-Inositol 1-phosphate -> H+ + Myo-Inositol + Phosphate  (cytosol)
   Genes: USA300HOU_RS05525

68. D-glycero-D-manno-heptose 7-phosphate kinase
   ATP + D-Glycero-D-manno-heptose 7-phosphate -> ADP + D-Glycero-D-manno-heptose 1,7-bisphosphate + H+  (cytosol)
   Genes: USA300HOU_RS03470

69. D-glycero-D-manno-heptose 1,7-bisphosphate phosphatase
   D-Glycero-D-manno-heptose 1,7-bisphosphate + H2O -> D-Glycero-D-manno-heptose 1-phosphate + Phosphate  (cytosol)
   Genes: USA300HOU_RS02915

70. D-glycero-D-manno-hepose 1-phosphate adenyltransferase, EC 2.7.7.70
   ATP + D-Glycero-D-manno-heptose 1-phosphate + H+ -> ADP-D-glycero-D-manno-heptose + Diphosphate  (cytosol)
   Genes: USA300HOU_RS03470

71. ADP-D-glycero-D-manno-heptose epimerase, EC 5.1.3.20
   ADP-D-glycero-D-manno-heptose -> ADP-L-glycero-D-manno-heptose  (cytosol)
   Genes: USA300HOU_RS00675

72. Ribitol-5-phosphate 1-dehydrogenase
   H+ + NADPH + D-Ribulose 5-phosphate -> NADP+ + D-ribitol 5-phosphate  (cytosol)
   Genes: USA300HOU_RS01330

73. Ribitol-5-phosphate cytidylyltransferase
   CTP + H+ + D-ribitol 5-phosphate -> CDP-ribitol + Diphosphate  (cytosol)
   Genes: USA300HOU_RS01325

74. Undecaprenyl diphosphate synthase, EC 2.5.1.31
   Farnesyl diphosphate + 8 Isopentenyl diphosphate -> 8 Diphosphate + Undecaprenyl diphosphate  (cytosol)
   Genes: USA300HOU_RS06350

75. Undecaprenyl-diphosphatase
   H2O + Undecaprenyl diphosphate -> H+ + Phosphate + Undecaprenyl phosphate  (cytosol)
   Genes: USA300HOU_RS03695

76. AcACP formation (average)
   0.422906 12methedecACP c + 0.00667746 12-methyl-tridecanoyl-ACP + 0.0898422 13-methyl-tetra-decanoyl-ACP + 0.185451 14-methyl-hexa-decanoyl-ACP + 0.017503 14-methyl-pentadecanoyl-ACP + 0.0797248 15-methyl-hexa-decanoyl-ACP + 0.057669 16-methyl-hexa-decanoyl-ACP + 0.0107244 16-methyl-pentadecanoyl-ACP + 0.0362202 17-methyl-hexa-decanoyl-ACP + 0.0129502 Hexadecanoyl-acp + 0.00202347 Myristoyl-ACP (n-C14:0ACP) + 0.0447187 Octodecanoyl-ACP + 0.0335896 Veganoyl-ACP -> Average acyl ACP molecule  (cytosol)

77. 1-acylglycerol-3-phosphate O-acyltransferase
   1-Acyl-sn-glycerol 3-phosphate + Average acyl ACP molecule -> 0.114 Acyl carrier protein + Phosphatidic acid  (cytosol)
   Genes: USA300HOU_RS09165

78. Phosphate acyltransferase
   Average acyl ACP molecule + 0.114 Phosphate -> 0.114 Acyl carrier protein + Average acetyl-PO4- molecule  (cytosol)
   Genes: USA300HOU_RS06175

79. Glycerol-3-phosphate acyltransferase
   Average acetyl-PO4- molecule + Glycerol 3-phosphate -> 1-Acyl-sn-glycerol 3-phosphate + Phosphate  (cytosol)
   Genes: USA300HOU_RS06885

80. Undecaprenol kinase (reversible)
   ATP + Undecaprenol -> ADP + H+ + Undecaprenyl phosphate  (cytosol)
   Genes: USA300HOU_RS08370

81. UTP-glucose-1-phosphate uridylyltransferase (irreversible), EC 2.7.7.9, 2.7.7.64
   D-Glucose 1-phosphate + H+ + UTP -> Diphosphate + UDPglucose  (cytosol)
   Genes: USA300HOU_RS13545

82. UDPglucose--hexose-1-phosphate uridylyltransferase, EC 2.7.7.12
   Alpha-D-Galactose 1-phosphate + UDPglucose <-> D-Glucose 1-phosphate + UDPgalactose  (cytosol)

83. Phosphoglucomutase, EC 5.4.2.2, 5.4.2.8, 5.4.2.5
   D-Glucose 1-phosphate <-> D-Glucose 6-phosphate  (cytosol)
   Genes: USA300HOU_RS11655

Subsystem: Cell Wall/Membrane/Envelope Metabolism